A biochemical reaction

[Equation]
trans,trans-Farnesyl diphosphate <=> (+)-exo-beta-Bergamotene + Diphosphate

[Compounds]
Diphosphate (C00013, H4P2O7)
trans,trans-Farnesyl diphosphate (C00448, C15H28O7P2)
(+)-exo-beta-Bergamotene (C22617, C15H24)

[Pathways]
Biosynthesis of various antibiotics (map00998)
Metabolic pathways (map01100)
Biosynthesis of secondary metabolites (map01110)

[Modules]
Fumagillin biosynthesis, farnesyl-PP => fumagillin (M00969)

The reaction described above: (2E,6E)-farnesyl-diphosphate diphosphate-lyase [(+)-exo-beta-bergamotene-forming]
KEGG reaction R13104

[Enzymes]
(+)-exo-beta-bergamotene synthase (EC 4.2.3.211)

[Orthologs]
(+)-exo-beta-bergamotene synthase (AF520, K22569)

[Cross-references]
RHEA: 74590
